T-box(Ala) regulon
Macrococcus caseolyticus JCSC5402, RegPrecise 3

Biological process: Amino acid metabolism
Effector: Ala-tRNA
Regulator family: RF00230
Regulog: T-box(Ala) - Staphylococcaceae
Regulator type: RNA regulatory element
Size: 1 genes in 1 operons
Method: comparative genomics reconstruction; positions are relative to the first gene's start codon

Regulated operons:
- alaS. Element: ATATACTTTAAAGAT... at -209 (score 85.2). Genes: alaS (MCCL_1258): Alanyl-tRNA synthetase (EC 6.1.1.7).
